Type: synthetic organic

Targets:
1. DAT [SLC6A3] (inhibitor, inhibition; pKi 9.0; human; PMID 2530094, 6237922, 1678014)
2. σ2 [Tmem97] (binding; pIC50 7.3; rat; PMID 1980329)
3. sigma receptor chaperone 1 [Sigmar1] (binding; pIC50 7.3; rat; PMID 1980329)

Ligand: vanoxerine